Ortholog: cationic peptide transport system permease protein
KEGG ortholog K19228
Symbol: sapC

## Pathways
- Cationic antimicrobial peptide (CAMP) resistance (map01503)
- ABC transporters (map02010)

## Functional classification
- KEGG Orthology (KO) > Brite Hierarchies > Protein families: signaling and cellular processes > Transporters
- Transporters > ABC transporters, prokaryotic type > Peptide and nickel transporters > Cationic peptide transporter

## Genes in model organisms
- Escherichia coli K-12 MG1655: sapC

## Cross-references
- COG: COG1173
- TC: 3.A.1.5.5 3.A.1.5.42 3.A.1.5.44

## References
- Shelton CL et al. Sap transporter mediated import and subsequent degradation of antimicrobial peptides in Haemophilus. PLoS Pathog 7:e1002360 (2011) doi:10.1371/journal.ppat.1002360
- Harms C et al. Identification of the ABC protein SapD as the subunit that confers ATP dependence to the K+-uptake systems Trk(H) and Trk(G) from Escherichia coli K-12. Microbiology 147:2991-3003 (2001) doi:10.1099/00221287-147-11-2991
